Pathway: tricarboxylic acid cycle
Organism: Halorubrum lacusprofundi (strain ATCC 49239 / DSM 5036 / JCM 8891 / ACAM 34)

Class: Carbohydrate metabolism

Sub-pathway: succinate from succinyl-CoA (ligase route)
Step 1 of 1: Succinate--CoA ligase [ADP-forming] subunit beta, gene sucC (Hlac_2207), UniProt B9LRR0, EC 6.2.1.5
  succinyl-CoA + ADP + phosphate => succinate + ATP + CoA [RHEA:17661]
  succinyl-CoA + GDP + phosphate => GTP + succinate + CoA [RHEA:22120]
  Cofactors: Mg(2+)
  Evidence for the pathway: by sequence model
